Possible Homo sapiens genes, matched automatically to the figure's text: PDK2, PCK2, ME3, ME2

Caption: Associated genes found significant for crowding stress response are listed in italic in pink boxes for GSS2259P and yellow boxes for DMC21-84.
Paper: Transcriptional analysis of sweet corn hybrids in response to crowding stress. Eunsoo Choe, et al. PLoS One. 2021;16(6):e0253190. PMC8211227, F3
Pathway figure: Schemetic drawing of carbon fixation in photosynthetic process (adapted from KEGG pathway zma00710)
